isoschaftoside
organism not stated, Comparative Toxicogenomics Database, MeSH C515113

Isoschaftoside results in decreased activity of protein:
- ACHE, BCHE (PMID 26297990)
